ALDH1A2, aldehyde dehydrogenase 1 family, member A2 (Macaca mulatta)
============================================================

Lipid-related gene in the LIPID MAPS Proteome Database (LMP013765). Gene ID 702235.

Alternate names: aldehyde dehydrogenase 1 family, member A2;
Map Location: chromosome:7